Drug group: Bopindolol
KEGG drug group DG00310

Class:
  Cardiovascular agent
  DG01466  Adrenergic receptor antagonist
  DG01464  beta-Adrenergic receptor antagonist (Beta blocker)
  Metabolizing enzyme substrate
  DG01644  CYP2D6 substrate

Members:
  D07537  Bopindolol (INN)
  D01794  Bopindolol malonate (JAN)

Comment:
  ATC code: C07AA17
